# mucin-6/19
KEGG ortholog K22023
Symbol: MUC6_19

## Functional classification
KEGG Orthology (KO) > Brite Hierarchies > Protein families: genetic information processing > Membrane trafficking
Membrane trafficking > Others > Mucins > Secretory mucins

## Genes in model organisms
Homo sapiens (human): MUC19, MUC6
Mus musculus (house mouse): Muc19, Muc6
Drosophila melanogaster (fruit fly): Muc12Ea
Rattus norvegicus (rat): Muc6, Muc19
Danio rerio (zebrafish): si:ch211-196f2.3, muc5.2

## References
Rousseau K et al. The complete genomic organization of the human MUC6 and MUC2 mucin genes. Genomics 83:936-9 (2004) doi:10.1016/j.ygeno.2003.11.003
Zhu L et al. Cloning and characterization of human MUC19 gene. Am J Respir Cell Mol Biol 45:348-58 (2011) doi:10.1165/rcmb.2010-0312OC
